Organism: Prosthecochloris aestuarii (strain DSM 271 / SK 413)

Sub-pathway: L-histidine from 5-phospho-alpha-D-ribose 1-diphosphate
Step 1 of 9: ATP phosphoribosyltransferase, gene hisG (Paes_1995), UniProt B4S561, EC 2.4.2.17
  1-(5-phospho-beta-D-ribosyl)-ATP + diphosphate = 5-phospho-alpha-D-ribose 1-diphosphate + ATP [RHEA:18473]
  Cofactors: Mg(2+)
  Regulation: Feedback inhibited by histidine.
  Location: Cytoplasm
  Function: Catalyzes the condensation of ATP and 5-phosphoribose 1-diphosphate to form N'-(5'-phosphoribosyl)-ATP (PR-ATP). Has a crucial role in the pathway because the rate of histidine biosynthesis seems to be controlled primarily by regulation of HisG enzymatic activity.
  Evidence for the pathway: by sequence model
Step 3 of 9: Phosphoribosyl-AMP cyclohydrolase, gene hisI (Paes_0430), UniProt B4S4Y9, EC 3.5.4.19
  1-(5-phospho-beta-D-ribosyl)-5'-AMP + H2O = 1-(5-phospho-beta-D-ribosyl)-5-[(5-phospho-beta-D-ribosylamino)methylideneamino]imidazole-4-carboxamide [RHEA:20049]
  Cofactors: Mg(2+), Zn(2+)
  Location: Cytoplasm
  Function: Catalyzes the hydrolysis of the adenine ring of phosphoribosyl-AMP.
  Evidence for the pathway: by sequence model
Step 4 of 9: 1-(5-phosphoribosyl)-5-[(5-phosphoribosylamino)methylideneamino] imidazole-4-carboxamide isomerase, gene hisA (Paes_0439), UniProt B4S4Z8, EC 5.3.1.16
  1-(5-phospho-beta-D-ribosyl)-5-[(5-phospho-beta-D-ribosylamino)methylideneamino]imidazole-4-carboxamide = 5-[(5-phospho-1-deoxy-D-ribulos-1-ylimino)methylamino]-1-(5-phospho-beta-D-ribosyl)imidazole-4-carboxamide [RHEA:15469]
  Location: Cytoplasm
  Evidence for the pathway: by sequence model
Step 5 of 9: Imidazole glycerol phosphate synthase subunit HisF, gene hisF (Paes_1612), UniProt B4S9G0, EC 4.3.2.10
  5-[(5-phospho-1-deoxy-D-ribulos-1-ylimino)methylamino]-1-(5-phospho-beta-D-ribosyl)imidazole-4-carboxamide + L-glutamine = D-erythro-1-(imidazol-4-yl)glycerol 3-phosphate + 5-amino-1-(5-phospho-beta-D-ribosyl)imidazole-4-carboxamide + L-glutamate + H(+) [RHEA:24793]
  Location: Cytoplasm
  Function: IGPS catalyzes the conversion of PRFAR and glutamine to IGP, AICAR and glutamate. The HisF subunit catalyzes the cyclization activity that produces IGP and AICAR from PRFAR using the ammonia provided by the HisH subunit.
  Evidence for the pathway: by sequence model
Step 6 of 9: Imidazoleglycerol-phosphate dehydratase, gene hisB (Paes_0820), UniProt B4S729, EC 4.2.1.19
  D-erythro-1-(imidazol-4-yl)glycerol 3-phosphate = 3-(imidazol-4-yl)-2-oxopropyl phosphate + H2O [RHEA:11040]
  Location: Cytoplasm
  Evidence for the pathway: by sequence model
Step 7 of 9: Histidinol-phosphate aminotransferase, gene hisC (Paes_1382), UniProt B4S8L6, EC 2.6.1.9
  L-histidinol phosphate + 2-oxoglutarate = 3-(imidazol-4-yl)-2-oxopropyl phosphate + L-glutamate [RHEA:23744]
  Cofactors: pyridoxal 5'-phosphate
  Evidence for the pathway: by sequence model

Pathway: L-histidine biosynthesis (amino-acid biosynthesis) in Prosthecochloris aestuarii (strain DSM 271 / SK 413).
